Organism: Escherichia coli K-12 MG1655
Location: Cell inner membrane; Multi-pass membrane protein
General function: Involved in cation transmembrane transporter activity
Specific function: Low-affinity potassium transport system. Interacts with trk system potassium uptake protein trkA. TrkE increases the affinity of the system

Metabolites:
Hydrogen ion; Potassium

Gene Ontology:
Component: cell part; integral to membrane; intrinsic to membrane; membrane part
Function: cation transmembrane transporter activity; ion transmembrane transporter activity; substrate-specific transmembrane transporter activity; transmembrane transporter activity; transporter activity
Process: cation transport; establishment of localization; ion transport; transmembrane transport; transport

References:
PMID 9097039, PMID 9278503, PMID 15919996, PMID 16738553, PMID 2022616

Protein: Trk system potassium uptake protein trkG (trkG, b1363, UniProt P23849)